# rpmA

Organism: Bacillus subtilis 168
Source: DBTBS 4.1

Genes
Genes Synonyms Direction Genome position Function COG ID
rpmA
- 2854880..2855164 COG0211J

Operon evidence: Genome analysis
Reference: Wipat A, et al. (1996)

Promoters

No Data

Terminator

Terminator sequence Absolute position Position from stop codon Free energy [kcal/mol] Downstream of
AAAAACTCCGGTCGATGATGACTGGAGTTTTTTTTGCAATAT
     >>>>>>>>      <<<<<<<<
2854846..2854867
13..34
-14.8
rpmA
